Increase, Mitochondrial dysfunction leads to Overwhelmed, Mitochondrial DNA repair mechanisms
Key event relationship 660, AOP-Wiki
Upstream event: Increase, Mitochondrial dysfunction
Downstream event: Overwhelmed, Mitochondrial DNA repair mechanisms

Part of:
- Nicotinic acetylcholine receptor activation contributes to accumulation of damaged mitochondrial DNA and leads to colony loss/failure (AOP 80)